Organism: not recorded

Reactions catalysed:
geranylgeranyl-chlorophyll a + NADPH + Hydrogen Ion => dihydrogeranylgeranyl-chlorophyll a + NADP
dihydrogeranylgeranyl-chlorophyll a + NADPH + Hydrogen Ion => tetrahydrogeranylgeranyl-chlorophyll a + NADP
tetrahydrogeranylgeranyl-chlorophyll a + NADPH + Hydrogen Ion => Chlorophyll a + NADP

Enzyme or complex: Geranylgeranyl diphosphate reductase, chloroplastic//geranylgeranyl hydrogenase, putative (Solyc01g088310.2) (Solyc01g088310.2, UniProt K4AYM1)